Organism: Bacteroides fragilis (strain ATCC 25285 / DSM 2151 / CCUG 4856 / JCM 11019 / LMG 10263 / NCTC 9343 / Onslow / VPI 2553 / EN-2)

Sub-pathway: L-lactaldehyde and glycerone phosphate from L-fucose
Step 1 of 3: L-fucose isomerase, gene fucI (BF0211), UniProt Q5LIN8, EC 5.3.1.25
  L-fucose = L-fuculose [RHEA:17233]
  Cofactors: Mn(2+)
  Location: Cytoplasm
  Function: Converts the aldose L-fucose into the corresponding ketose L-fuculose.
  Evidence for the pathway: by sequence model

Pathway: L-fucose degradation (carbohydrate degradation) in Bacteroides fragilis (strain ATCC 25285 / DSM 2151 / CCUG 4856 / JCM 11019 / LMG 10263 / NCTC 9343 / Onslow / VPI 2553 / EN-2).
